Text mining of the figure suggests these Homo sapiens genes: VHL, PDC, HIF1A, EPAS1, CASR, EP300, CREBBP, EIF4E, OPN1LW, PAG1, PCBP4, SETD2, ARNT, HIF3A, ARNT2, BMAL1

Caption: Hypoxia-inducible factors (HIFs) signaling pathway. Under normoxic conditions, HIF1/2 are hydroxylated by prolyl hydroxylase domain (PHD)-containing enzymes. Hydroxylated HIFs are degraded in the proteasomes by von Hippel-Lindau tumor suppressor protein (VHL) via polyubiquitination. During hypoxic conditions, PHDs and FIH are inhibited and HIF-α subunits are translocated into the nucleus, where can dimerize with HIF1-β, recruit p300 and CBP, and ultimately, bind to HREs at target genes to cause activation
Paper: Targeting hypoxia signaling pathways in angiogenesis. Sara Monaci, et al. Front Physiol. 2024;15(NA). PMC11079266, F1
Pathway figure: Hypoxia-inducible factors (HIFs) signaling pathway
